Compound: Clavamycin C
KEGG compound C17363

## Properties
Formula: C13H22N4O8
Exact mass: 362.1438
Mol weight: 362.3358

## Cross-references
PubChem: 96023716
ChEBI: 81032
NIKKAJI: J41.469G
